Automatic matches of the figure's words to Homo sapiens gene names (unchecked): PDGFRB, LOXL2, VEGFC

Caption: Targets of secreted LOXL2. LOXL2 provokes ECM remodelling, activating the FAK signalling pathway in fibroblasts and tumour cells. Additionally, it stimulates the AKT and ERK signalling pathways specifically in tumour cells. LOXL2 oxidises PDGFRβ, enhancing ERK signalling in fibroblasts, and increases the secretion of lymphangiogenic factors (VEGFC and SDF-1α). In distant organs, secreted or exosomal LOXL2 stimulates the formation of premetastatic niche.
Paper: LOXL2 in Cancer: A Two-Decade Perspective. Amparo Cano, et al. Int J Mol Sci. 2023 Sep;24(18):14405. PMC10532419, F4
Pathway figure: LOXL2 in Cancer: A Two-Decade Perspective
